Glycan: (GlcNAc)2 (Asn)1
KEGG glycan G10631

## Properties
  Mass: 406.4 (Asn)
  Composition: (GlcNAc)2 (Asn)1

## Cross-references
  CCSD
  :
  171
  11528
  26283
  29144
  29145
  29146
  29156
  29394
  33540
  43885
  GlyTouCan:
  G42666HT
  JCGGDB:
  JCGG-STR025633
